Reaction: lactose + Protein N(pi)-phospho-L-histidine = lactose 6-phosphate + 2 H(+) + Protein histidine
Mass and charge balanced.
Compounds:
- lactose (MNXM1104432; chebi:17716), C12H22O11, charge 0, SMILES OC[C@H]1O[C@@H](O[C@H]2[C@H](O)[C@@H](O)C(O)O[C@@H]2CO)[C@H](O)[C@@H](O)[C@H]1O
- Protein N(pi)-phospho-L-histidine (MNXM90093; keggC:C04261), C7H9N4O5P*2, charge 0, SMILES [*]NC(=O)[C@H](CC1=CN=CN1P(=O)(O)O)NC([*])=O
- lactose 6-phosphate (MNXM1106813; chebi:79080), C12H21O14P, charge -2, SMILES O=P([O-])([O-])OC[C@H]1O[C@@H](O[C@H]2[C@H](O)[C@@H](O)C(O)O[C@@H]2CO)[C@H](O)[C@@H](O)[C@H]1O
- H(+) (MNXM1; mnx:PROTON), H, charge 1, SMILES [H+]
- Protein histidine (MNXM3704; keggC:C00615), C7H8N4O2*2, charge 0, SMILES [*]NC(=O)[C@H](CC1=CNC=N1)NC([*])=O

The same reaction in each source database:
- KEGG: Protein N(pi)-phospho-L-histidine + Lactose <=> Protein histidine + Lactose 6'-phosphate

Names: protein-N(pi)-phosphohistidine:lactose 6-phosphotransferase; protein-N(pi)-phosphohistidine--lactose phosphotransferase
EC numbers: 2.7.1.207 (protein-N(pi)-phosphohistidine--lactose phosphotransferase)
Source identifiers: KEGG R04393, KEGG R06237
MetaNetX MNXR189969
